Hayer2005_AMPAR_traff_model1 (BioModels MODEL9086518048) (part 1 of 7)

Publication: PMID 16110334

Compartments: default_compartment (size 1e-18); geometry (size 9e-17); geometry_sbo_1_sbc_ (size 1e-17); geometry_sbo_2_sbc_ (size 5e-15)

Species
- Ca [geometry]: initial 0.08
- CaMKII_slash_CaMKII [geometry]: initial 20
- CaMKII_slash_CaMKII_minus_CaM [geometry]: initial 0
- CaMKII_slash_CaMKII_minus_thr286_star__minus_CaM [geometry]: initial 0
- CaMKII_slash_CaMKII_star__star__star_ [geometry]: initial 0
- CaMKII_slash_CaMKII_minus_thr286 [geometry]: initial 0
- CaMKII_slash_tot_CaM_CaMKII_slash_CaM_act_305_slash_CaM_act_305_cplx [geometry]: initial 6.3263e-11
- CaMKII_slash_tot_CaM_CaMKII_slash_CaM_act_286_slash_CaM_act_286_cplx [geometry]: initial 2.44537e-08
- CaMKII_slash_tot_autonomous_CaMKII_slash_auton_305_slash_auton_305_cplx [geometry]: initial 4.90056e-08
- CaMKII_slash_tot_autonomous_CaMKII_slash_auton_286_slash_auton_286_cplx [geometry]: initial 1.89444e-05
- CaMKII_slash_CaMK_minus_thr305 [geometry]: initial 0
- CaMKII_slash_CaMKII_minus_thr305_minus_PSD [geometry_sbo_1_sbc_]: initial 0
- CaMKII_slash_CaMKII_star__star__star__minus_PSD [geometry_sbo_1_sbc_]: initial 0
- CaMKII_slash_CaMKII_minus_PSD [geometry_sbo_1_sbc_]: initial 0
- CaMKII_slash_NMDAR [geometry_sbo_1_sbc_]: initial 120
- CaMKII_slash_CaMKII_minus_thr286_minus_PSD [geometry_sbo_1_sbc_]: initial 0
- CaMKII_slash_CaMKII_minus_CaM_minus_PSD [geometry_sbo_1_sbc_]: initial 0
- CaMKII_slash_CaMKII_minus_thr286_minus_CaM_minus_PSD [geometry_sbo_1_sbc_]: initial 0
- CaMKII_slash_tot_minus_auto_minus_PSD_slash_auton_minus_305_minus_PSD_slash_auton_minus_305_minus_PSD_cplx [geometry_sbo_1_sbc_]: initial 0
- CaMKII_slash_tot_minus_auto_minus_PSD_slash_auton_minus_286_minus_PSD_slash_auton_minus_286_minus_PSD_cplx [geometry_sbo_1_sbc_]: initial 0
- CaMKII_slash_basal_CaMKII_PSD [geometry_sbo_1_sbc_]: initial 2
- CaMKII_slash_actCaMKII_minus_PSD_slash_CaMKII_slash_CaMKII_cplx [geometry_sbo_1_sbc_]: initial 7.1375e-215
- CaMKII_slash_actCaMKII_minus_PSD_slash_CaMKII_sbo_1_sbc__slash_CaMKII_sbo_1_sbc__cplx [geometry_sbo_1_sbc_]: initial 3.588e-215
- CaMKII_slash_actCaMKII_minus_PSD_slash_CaMKII_sbo_2_sbc__slash_CaMKII_sbo_2_sbc__cplx [geometry_sbo_1_sbc_]: initial 3.588e-215
- CaMKII_slash_actCaMKII_minus_PSD_slash_CaMKII_sbo_3_sbc__slash_CaMKII_sbo_3_sbc__cplx [geometry_sbo_1_sbc_]: initial 1.80017e-215
- CaMKII_slash_actCaMKII_minus_PSD_slash_CaMKII_sbo_4_sbc__slash_CaMKII_sbo_4_sbc__cplx [geometry_sbo_1_sbc_]: initial 7.1375e-215
- CaMKII_slash_actCaMKII_minus_PSD_slash_CaMKII_sbo_5_sbc__slash_CaMKII_sbo_5_sbc__cplx [geometry_sbo_1_sbc_]: initial 3.588e-215
- CaMKII_slash_actCaMKII_minus_PSD_slash_CaMKII_sbo_6_sbc__slash_CaMKII_sbo_6_sbc__cplx [geometry_sbo_1_sbc_]: initial 3.588e-215
- CaMKII_slash_actCaMKII_minus_PSD_slash_CaMKII_sbo_7_sbc__slash_CaMKII_sbo_7_sbc__cplx [geometry_sbo_1_sbc_]: initial 1.80017e-215
- CaMKII_slash_actCaMKII_minus_PSD_slash_CaMKII_sbo_8_sbc__slash_CaMKII_sbo_8_sbc__cplx [geometry_sbo_1_sbc_]: initial 4.06667e-215
- CaMKII_slash_actCaMKII_minus_PSD_slash_CaMKII_sbo_9_sbc__slash_CaMKII_sbo_9_sbc__cplx [geometry_sbo_1_sbc_]: initial 2.04433e-215
- CaMKII_slash_actCaMKII_minus_PSD_slash_CaMKII_sbo_10_sbc__slash_CaMKII_sbo_10_sbc__cplx [geometry_sbo_1_sbc_]: initial 2.04433e-215
- CaMKII_slash_actCaMKII_minus_PSD_slash_CaMKII_sbo_11_sbc__slash_CaMKII_sbo_11_sbc__cplx [geometry_sbo_1_sbc_]: initial 1.02567e-215
- CaMKII_slash_actCaMKII_minus_PSD_slash_CaMKII_sbo_12_sbc__slash_CaMKII_sbo_12_sbc__cplx [geometry_sbo_1_sbc_]: initial 4.06667e-215
- CaMKII_slash_actCaMKII_minus_PSD_slash_CaMKII_sbo_13_sbc__slash_CaMKII_sbo_13_sbc__cplx [geometry_sbo_1_sbc_]: initial 2.04433e-215
- CaMKII_slash_actCaMKII_minus_PSD_slash_CaMKII_sbo_14_sbc__slash_CaMKII_sbo_14_sbc__cplx [geometry_sbo_1_sbc_]: initial 2.04433e-215
- CaMKII_slash_actCaMKII_minus_PSD_slash_CaMKII_sbo_15_sbc__slash_CaMKII_sbo_15_sbc__cplx [geometry_sbo_1_sbc_]: initial 1.02567e-215
- CaMKII_slash_tot_minus_CaM_minus_CaMKII_minus_PSD_slash_CaM_minus_act_minus_305_minus_PSD_slash_CaM_minus_act_minus_305_minus_PSD_cplx [geometry_sbo_1_sbc_]: initial 0
- CaMKII_slash_tot_minus_CaM_minus_CaMKII_minus_PSD_slash_CaM_minus_act_minus_286_minus_PSD_slash_CaM_minus_act_minus_286_minus_PSD_cplx [geometry_sbo_1_sbc_]: initial 0
- CaM_slash_CaM [geometry]: initial 26.3333
- CaM_slash_neurogranin_minus_CaM [geometry]: initial 0
- CaM_slash_neurogranin_star_ [geometry]: initial 0
- CaM_slash_neurogranin [geometry]: initial 10
- CaM_slash_CaM_minus_PSD [geometry_sbo_1_sbc_]: initial 26.3333
- CaM_slash_neurogranin_minus_CaM_PSD [geometry_sbo_1_sbc_]: initial 0
- CaM_slash_neurogranin_PSD [geometry_sbo_1_sbc_]: initial 10
- CaM_slash_neurogranin_star__PSD [geometry_sbo_1_sbc_]: initial 0
- CaM_slash_CaM_minus_TR2_minus_Ca2 [geometry]: initial 0
- CaM_slash_CaM_minus_Ca3 [geometry]: initial 0
- CaM_slash_CaM_minus_Ca4_minus_PSD [geometry_sbo_1_sbc_]: initial 0
- CaM_slash_CaM_minus_Ca3_minus_PSD [geometry_sbo_1_sbc_]: initial 0
- CaM_slash_CaM_minus_TR2_minus_Ca2_minus_PSD [geometry_sbo_1_sbc_]: initial 0
- CaM_slash_CaM_minus_Ca4 [geometry]: initial 0
- PP1_slash_I1 [geometry]: initial 1.8
- PP1_slash_I1_star_ [geometry]: initial 0
- PP1_slash_PP1_minus_I1_star_ [geometry]: initial 0
- PP1_slash_PP1_minus_I1 [geometry]: initial 0
- PP1_slash_PP2A [geometry]: initial 0.111111
- PP1_slash_PP2A_slash_PP2A_minus_dephosph_minus_I1_slash_PP2A_minus_dephosph_minus_I1_cplx [geometry]: initial 1.99333e-06
- PP1_slash_PP2A_slash_PP2A_minus_dephosph_minus_PP1_minus_I_star__slash_PP2A_minus_dephosph_minus_PP1_minus_I_star__cplx [geometry]: initial 0.00691
- PP1_slash_PP2A_slash_PP2A_minus_dephosph_minus_I1_PSD_slash_PP2A_minus_dephosph_minus_I1_PSD_cplx [geometry]: initial 2.21556e-07
- PP1_slash_PP2A_slash_PP2A_minus_dephosph_minus_PP1_minus_I_star__PSD_slash_PP2A_minus_dephosph_minus_PP1_minus_I_star__PSD_cplx [geometry]: initial 0.00127907
- PP1_slash_PP1_minus_active [geometry]: initial 1.8
- PP1_slash_PP1_minus_active_slash_Deph_minus_thr286_slash_Deph_minus_thr286_cplx [geometry]: initial 0
- PP1_slash_PP1_minus_active_slash_Deph_minus_thr286b_slash_Deph_minus_thr286b_cplx [geometry]: initial 0
- PP1_slash_PP1_minus_active_slash_Deph_minus_thr305_slash_Deph_minus_thr305_cplx [geometry]: initial 0
- PP1_slash_PP1_minus_active_slash_Deph_minus_thr286c_slash_Deph_minus_thr286c_cplx [geometry]: initial 0
- PP1_slash_PP1_minus_active_slash_Deph_minus_thr305a_slash_Deph_minus_thr305a_cplx [geometry]: initial 0
- PP2B_slash_CaNAB [geometry]: initial 1
- PP2B_slash_CaNAB_minus_Ca2 [geometry]: initial 0
- PP2B_slash_CaNAB_minus_Ca4 [geometry]: initial 0
- PP2B_slash_CaNAB_minus_Ca4_slash_dephosph_inhib1_noCaM_slash_dephosph_inhib1_noCaM_cplx [geometry]: initial 0
- PP2B_slash_CaNAB_minus_Ca4_slash_dephosph_inhib1_noCaM_PSD_slash_dephosph_inhib1_noCaM_PSD_cplx [geometry]: initial 0
- PP2B_slash_CaM_Ca_n_minus_CaNAB [geometry]: initial 0
- PP2B_slash_CaM_Ca_n_minus_CaNAB_slash_dephosph_neurogranin_slash_dephosph_neurogranin_cplx [geometry]: initial 0
- PP2B_slash_CaM_Ca_n_minus_CaNAB_slash_dephosph_inhib1_slash_dephosph_inhib1_cplx [geometry]: initial 0
- PP2B_slash_CaM_Ca_n_minus_CaNAB_slash_dephosph_minus_PP1_minus_I_star__slash_dephosph_minus_PP1_minus_I_star__cplx [geometry]: initial 0
- PP2B_slash_CaM_Ca_n_minus_CaNAB_slash_dephosph_inhib1_PSD_slash_dephosph_inhib1_PSD_cplx [geometry]: initial 0
- PP2B_slash_CaM_Ca_n_minus_CaNAB_slash_dephosph_minus_PP1_minus_I_star__PSD_slash_dephosph_minus_PP1_minus_I_star__PSD_cplx [geometry]: initial 0
- PP2B_slash_CaM_Ca_n_minus_CaNAB_slash_PP2B_sbo_17_sbc__slash_PP2B_sbo_17_sbc__cplx [geometry]: initial 0
- PP2B_slash_CaM_Ca_n_minus_CaNAB_slash_PP2B_sbo_18_sbc__slash_PP2B_sbo_18_sbc__cplx [geometry]: initial 0
- PP2B_slash_CaM_Ca_n_minus_CaNAB_slash_PP2B_sbo_19_sbc__slash_PP2B_sbo_19_sbc__cplx [geometry]: initial 0
- PP2B_slash_CaM_Ca_n_minus_CaNAB_slash_PP2B_sbo_20_sbc__slash_PP2B_sbo_20_sbc__cplx [geometry]: initial 0
- PP2B_slash_CaM_Ca_n_minus_CaNAB_slash_PP2B_sbo_21_sbc__slash_PP2B_sbo_21_sbc__cplx [geometry]: initial 0
- PP2B_slash_CaM_Ca_n_minus_CaNAB_slash_PP2B_sbo_22_sbc__slash_PP2B_sbo_22_sbc__cplx [geometry]: initial 0
- PP2B_slash_CaM_Ca_n_minus_CaNAB_slash_PP2B_sbo_23_sbc__slash_PP2B_sbo_23_sbc__cplx [geometry]: initial 0
- PP2B_slash_CaM_Ca_n_minus_CaNAB_slash_PP2B_sbo_24_sbc__slash_PP2B_sbo_24_sbc__cplx [geometry]: initial 0
- PP2B_slash_CaM_Ca_n_minus_CaNAB_slash_PP2B_sbo_25_sbc__slash_PP2B_sbo_25_sbc__cplx [geometry]: initial 0
- PP2B_slash_CaM_Ca_n_minus_CaNAB_slash_PP2B_sbo_26_sbc__slash_PP2B_sbo_26_sbc__cplx [geometry]: initial 0
- PP2B_slash_CaM_Ca_n_minus_CaNAB_slash_PP2B_sbo_27_sbc__slash_PP2B_sbo_27_sbc__cplx [geometry]: initial 0
- PP2B_slash_CaM_Ca_n_minus_CaNAB_slash_PP2B_sbo_28_sbc__slash_PP2B_sbo_28_sbc__cplx [geometry]: initial 0
- PP2B_slash_CaM_Ca_n_minus_CaNAB_slash_PP2B_sbo_29_sbc__slash_PP2B_sbo_29_sbc__cplx [geometry]: initial 0
- PP2B_slash_CaM_Ca_n_minus_CaNAB_slash_PP2B_sbo_30_sbc__slash_PP2B_sbo_30_sbc__cplx [geometry]: initial 0
- PP2B_slash_CaM_Ca_n_minus_CaNAB_slash_PP2B_sbo_31_sbc__slash_PP2B_sbo_31_sbc__cplx [geometry]: initial 0
- PP2B_slash_CaM_Ca_n_minus_CaNAB_slash_PP2B_sbo_32_sbc__slash_PP2B_sbo_32_sbc__cplx [geometry]: initial 0
- AC_slash_AC1 [geometry]: initial 0.0740741
- PP2B_slash_CaM_Ca_n_minus_CaNAB_slash_PP2B_slash_PP2B_cplx [geometry]: initial 0
- PP2B_slash_CaM_Ca_n_minus_CaNAB_slash_PP2B_sbo_1_sbc__slash_PP2B_sbo_1_sbc__cplx [geometry]: initial 0
- PP2B_slash_CaM_Ca_n_minus_CaNAB_slash_PP2B_sbo_2_sbc__slash_PP2B_sbo_2_sbc__cplx [geometry]: initial 0
- PP2B_slash_CaM_Ca_n_minus_CaNAB_slash_PP2B_sbo_3_sbc__slash_PP2B_sbo_3_sbc__cplx [geometry]: initial 0
- PP2B_slash_CaM_Ca_n_minus_CaNAB_slash_PP2B_sbo_4_sbc__slash_PP2B_sbo_4_sbc__cplx [geometry]: initial 0
- PP2B_slash_CaM_Ca_n_minus_CaNAB_slash_PP2B_sbo_5_sbc__slash_PP2B_sbo_5_sbc__cplx [geometry]: initial 0
- PP2B_slash_CaM_Ca_n_minus_CaNAB_slash_PP2B_sbo_6_sbc__slash_PP2B_sbo_6_sbc__cplx [geometry]: initial 0
- PP2B_slash_CaM_Ca_n_minus_CaNAB_slash_PP2B_sbo_7_sbc__slash_PP2B_sbo_7_sbc__cplx [geometry]: initial 0
- PP2B_slash_CaM_Ca_n_minus_CaNAB_slash_PP2B_sbo_8_sbc__slash_PP2B_sbo_8_sbc__cplx [geometry]: initial 0
- PP2B_slash_CaM_Ca_n_minus_CaNAB_slash_PP2B_sbo_9_sbc__slash_PP2B_sbo_9_sbc__cplx [geometry]: initial 0
- PP2B_slash_CaM_Ca_n_minus_CaNAB_slash_PP2B_sbo_10_sbc__slash_PP2B_sbo_10_sbc__cplx [geometry]: initial 0
- PP2B_slash_CaM_Ca_n_minus_CaNAB_slash_PP2B_sbo_11_sbc__slash_PP2B_sbo_11_sbc__cplx [geometry]: initial 0
- PP2B_slash_CaM_Ca_n_minus_CaNAB_slash_PP2B_sbo_12_sbc__slash_PP2B_sbo_12_sbc__cplx [geometry]: initial 0
- PP2B_slash_CaM_Ca_n_minus_CaNAB_slash_PP2B_sbo_13_sbc__slash_PP2B_sbo_13_sbc__cplx [geometry]: initial 0
- PP2B_slash_CaM_Ca_n_minus_CaNAB_slash_PP2B_sbo_14_sbc__slash_PP2B_sbo_14_sbc__cplx [geometry]: initial 0
- PP2B_slash_CaM_Ca_n_minus_CaNAB_slash_PP2B_sbo_15_sbc__slash_PP2B_sbo_15_sbc__cplx [geometry]: initial 0
- PP2B_slash_CaM_Ca_n_minus_CaNAB_slash_dephosph_neurogranin_PSD_slash_dephosph_neurogranin_PSD_cplx [geometry]: initial 0
- PKA_slash_R2C2 [geometry]: initial 0.5
- PKA_slash_R2C2_minus_cAMP [geometry]: initial 0
- PKA_slash_R2C2_minus_cAMP2 [geometry]: initial 0
- PKA_slash_R2C2_minus_cAMP3 [geometry]: initial 0
- PKA_slash_R2C2_minus_cAMP4 [geometry]: initial 0
- PKA_slash_R2C_minus_cAMP4 [geometry]: initial 0
- PKA_slash_R2_minus_cAMP4 [geometry]: initial 0
- PKA_slash_PKA_minus_inhibitor [geometry]: initial 0.259259
- PKA_slash_inhibited_minus_PKA [geometry]: initial 0
- PKA_slash_PKA_minus_active [geometry]: initial 0
- PKA_slash_PKA_minus_active_slash_phosph_minus_PDE_slash_phosph_minus_PDE_cplx [geometry]: initial 0
- PKA_slash_PKA_minus_active_slash_PKA_minus_phosph_minus_I1_slash_PKA_minus_phosph_minus_I1_cplx [geometry]: initial 0
- PKA_slash_PKA_minus_active_slash_PKA_minus_phosph_minus_I1_PSD_slash_PKA_minus_phosph_minus_I1_PSD_cplx [geometry]: initial 0
- PKA_slash_PKA_minus_active_slash_PKA_sbo_17_sbc__slash_PKA_sbo_17_sbc__cplx [geometry]: initial 0
- PKA_slash_PKA_minus_active_slash_PKA_sbo_16_sbc__slash_PKA_sbo_16_sbc__cplx [geometry]: initial 0
- PKA_slash_PKA_minus_active_slash_PKA_sbo_18_sbc__slash_PKA_sbo_18_sbc__cplx [geometry]: initial 0
- PKA_slash_PKA_minus_active_slash_PKA_sbo_19_sbc__slash_PKA_sbo_19_sbc__cplx [geometry]: initial 0
- PKA_slash_PKA_minus_active_slash_PKA_sbo_20_sbc__slash_PKA_sbo_20_sbc__cplx [geometry]: initial 0
- PKA_slash_PKA_minus_active_slash_PKA_sbo_21_sbc__slash_PKA_sbo_21_sbc__cplx [geometry]: initial 0
- PKA_slash_PKA_minus_active_slash_PKA_sbo_22_sbc__slash_PKA_sbo_22_sbc__cplx [geometry]: initial 0
- PKA_slash_PKA_minus_active_slash_PKA_sbo_23_sbc__slash_PKA_sbo_23_sbc__cplx [geometry]: initial 0
- PKA_slash_PKA_minus_active_slash_PKA_sbo_24_sbc__slash_PKA_sbo_24_sbc__cplx [geometry]: initial 0
- PKA_slash_PKA_minus_active_slash_PKA_sbo_25_sbc__slash_PKA_sbo_25_sbc__cplx [geometry]: initial 0
- PKA_slash_PKA_minus_active_slash_PKA_sbo_26_sbc__slash_PKA_sbo_26_sbc__cplx [geometry]: initial 0
- PKA_slash_PKA_minus_active_slash_PKA_sbo_27_sbc__slash_PKA_sbo_27_sbc__cplx [geometry]: initial 0
- PKA_slash_PKA_minus_active_slash_PKA_sbo_28_sbc__slash_PKA_sbo_28_sbc__cplx [geometry]: initial 0
- PKA_slash_PKA_minus_active_slash_PKA_sbo_29_sbc__slash_PKA_sbo_29_sbc__cplx [geometry]: initial 0
- PKA_slash_PKA_minus_active_slash_PKA_sbo_30_sbc__slash_PKA_sbo_30_sbc__cplx [geometry]: initial 0
- PKA_slash_PKA_minus_active_slash_PKA_sbo_31_sbc__slash_PKA_sbo_31_sbc__cplx [geometry]: initial 0
- PKA_slash_PKA_minus_active_slash_PKA_slash_PKA_cplx [geometry]: initial 0
- PKA_slash_PKA_minus_active_slash_PKA_sbo_1_sbc__slash_PKA_sbo_1_sbc__cplx [geometry]: initial 0
- PKA_slash_PKA_minus_active_slash_PKA_sbo_2_sbc__slash_PKA_sbo_2_sbc__cplx [geometry]: initial 0
- PKA_slash_PKA_minus_active_slash_PKA_sbo_3_sbc__slash_PKA_sbo_3_sbc__cplx [geometry]: initial 0
- PKA_slash_PKA_minus_active_slash_PKA_sbo_4_sbc__slash_PKA_sbo_4_sbc__cplx [geometry]: initial 0
- PKA_slash_PKA_minus_active_slash_PKA_sbo_5_sbc__slash_PKA_sbo_5_sbc__cplx [geometry]: initial 0
- PKA_slash_PKA_minus_active_slash_PKA_sbo_6_sbc__slash_PKA_sbo_6_sbc__cplx [geometry]: initial 0
- PKA_slash_PKA_minus_active_slash_PKA_sbo_7_sbc__slash_PKA_sbo_7_sbc__cplx [geometry]: initial 0
- PKA_slash_PKA_minus_active_slash_PKA_sbo_8_sbc__slash_PKA_sbo_8_sbc__cplx [geometry]: initial 0
- PKA_slash_PKA_minus_active_slash_PKA_sbo_9_sbc__slash_PKA_sbo_9_sbc__cplx [geometry]: initial 0
- PKA_slash_PKA_minus_active_slash_PKA_sbo_10_sbc__slash_PKA_sbo_10_sbc__cplx [geometry]: initial 0
- PKA_slash_PKA_minus_active_slash_PKA_sbo_11_sbc__slash_PKA_sbo_11_sbc__cplx [geometry]: initial 0
- PKA_slash_PKA_minus_active_slash_PKA_sbo_12_sbc__slash_PKA_sbo_12_sbc__cplx [geometry]: initial 0
- PKA_slash_PKA_minus_active_slash_PKA_sbo_13_sbc__slash_PKA_sbo_13_sbc__cplx [geometry]: initial 0
- PKA_slash_PKA_minus_active_slash_PKA_sbo_14_sbc__slash_PKA_sbo_14_sbc__cplx [geometry]: initial 0
- PKA_slash_PKA_minus_active_slash_PKA_sbo_15_sbc__slash_PKA_sbo_15_sbc__cplx [geometry]: initial 0
- AC_slash_AC1_minus_CaM [geometry]: initial 0
- AC_slash_AC2_star_ [geometry]: initial 0
- AC_slash_AC2 [geometry]: initial 0.0740741
- AC_slash_AMP [geometry]: initial 0
- AC_slash_cAMP_minus_PDE [geometry]: initial 0.555556
- AC_slash_cAMP_minus_PDE_slash_PDE_slash_PDE_cplx [geometry]: initial 0
- AC_slash_cAMP_minus_PDE_star_ [geometry]: initial 0
- AC_slash_cAMP_minus_PDE_star__slash_PDE_star__slash_PDE_star__cplx [geometry]: initial 0
- AC_slash_PDE1 [geometry]: initial 2.59259
- AC_slash_PDE1_slash_PDE1_slash_PDE1_cplx [geometry]: initial 0
- AC_slash_CaM_dot_PDE1 [geometry]: initial 0
- AC_slash_CaM_dot_PDE1_slash_CaM_dot_PDE1_slash_CaM_dot_PDE1_cplx [geometry]: initial 0
- AC_slash_cAMP_in_dend [geometry_sbo_2_sbc_]: initial 0
- AC_slash_cAMP [geometry]: initial 0
- Ca_minus_PSD [geometry_sbo_1_sbc_]: initial 0.08
- PP1_PSD_slash_I1 [geometry_sbo_1_sbc_]: initial 4
- PP1_PSD_slash_I1_star_ [geometry_sbo_1_sbc_]: initial 0
- PP1_PSD_slash_PP1_minus_I1_star_ [geometry_sbo_1_sbc_]: initial 0
- PP1_PSD_slash_PP1_minus_I1 [geometry_sbo_1_sbc_]: initial 0
- PP1_PSD_slash_PP1_minus_active_PSD [geometry_sbo_1_sbc_]: initial 4
- PP1_PSD_slash_PP1_minus_active_PSD_slash_Deph_minus_thr286_slash_Deph_minus_thr286_cplx [geometry_sbo_1_sbc_]: initial 0
- PP1_PSD_slash_PP1_minus_active_PSD_slash_Deph_minus_thr286b_slash_Deph_minus_thr286b_cplx [geometry_sbo_1_sbc_]: initial 0
- PP1_PSD_slash_PP1_minus_active_PSD_slash_Deph_minus_thr305_slash_Deph_minus_thr305_cplx [geometry_sbo_1_sbc_]: initial 0
- PP1_PSD_slash_PP1_minus_active_PSD_slash_Deph_minus_thr286c_slash_Deph_minus_thr286c_cplx [geometry_sbo_1_sbc_]: initial 0
- PP1_PSD_slash_PP1_minus_active_PSD_slash_PP1_slash_PP1_cplx [geometry_sbo_1_sbc_]: initial 0
- PP1_PSD_slash_PP1_minus_active_PSD_slash_PP1_sbo_1_sbc__slash_PP1_sbo_1_sbc__cplx [geometry_sbo_1_sbc_]: initial 0
- PP1_PSD_slash_PP1_minus_active_PSD_slash_PP1_sbo_2_sbc__slash_PP1_sbo_2_sbc__cplx [geometry_sbo_1_sbc_]: initial 0
- PP1_PSD_slash_PP1_minus_active_PSD_slash_PP1_sbo_3_sbc__slash_PP1_sbo_3_sbc__cplx [geometry_sbo_1_sbc_]: initial 0
- PP1_PSD_slash_PP1_minus_active_PSD_slash_PP1_sbo_4_sbc__slash_PP1_sbo_4_sbc__cplx [geometry_sbo_1_sbc_]: initial 0
- PP1_PSD_slash_PP1_minus_active_PSD_slash_PP1_sbo_5_sbc__slash_PP1_sbo_5_sbc__cplx [geometry_sbo_1_sbc_]: initial 0
- PP1_PSD_slash_PP1_minus_active_PSD_slash_PP1_sbo_6_sbc__slash_PP1_sbo_6_sbc__cplx [geometry_sbo_1_sbc_]: initial 0
- PP1_PSD_slash_PP1_minus_active_PSD_slash_PP1_sbo_7_sbc__slash_PP1_sbo_7_sbc__cplx [geometry_sbo_1_sbc_]: initial 0
- PP1_PSD_slash_PP1_minus_active_PSD_slash_PP1_sbo_8_sbc__slash_PP1_sbo_8_sbc__cplx [geometry_sbo_1_sbc_]: initial 0
- PP1_PSD_slash_PP1_minus_active_PSD_slash_PP1_sbo_9_sbc__slash_PP1_sbo_9_sbc__cplx [geometry_sbo_1_sbc_]: initial 0
- PP1_PSD_slash_PP1_minus_active_PSD_slash_PP1_sbo_10_sbc__slash_PP1_sbo_10_sbc__cplx [geometry_sbo_1_sbc_]: initial 0
- PP1_PSD_slash_PP1_minus_active_PSD_slash_PP1_sbo_11_sbc__slash_PP1_sbo_11_sbc__cplx [geometry_sbo_1_sbc_]: initial 0
- PP1_PSD_slash_PP1_minus_active_PSD_slash_PP1_sbo_12_sbc__slash_PP1_sbo_12_sbc__cplx [geometry_sbo_1_sbc_]: initial 0
- PP1_PSD_slash_PP1_minus_active_PSD_slash_PP1_sbo_13_sbc__slash_PP1_sbo_13_sbc__cplx [geometry_sbo_1_sbc_]: initial 0
- PP1_PSD_slash_PP1_minus_active_PSD_slash_PP1_sbo_14_sbc__slash_PP1_sbo_14_sbc__cplx [geometry_sbo_1_sbc_]: initial 0
- PP1_PSD_slash_PP1_minus_active_PSD_slash_PP1_sbo_15_sbc__slash_PP1_sbo_15_sbc__cplx [geometry_sbo_1_sbc_]: initial 0
- PP1_PSD_slash_PP1_minus_active_PSD_slash_PP1_sbo_16_sbc__slash_PP1_sbo_16_sbc__cplx [geometry_sbo_1_sbc_]: initial 0
- PP1_PSD_slash_PP1_minus_active_PSD_slash_PP1_sbo_17_sbc__slash_PP1_sbo_17_sbc__cplx [geometry_sbo_1_sbc_]: initial 0
- PP1_PSD_slash_PP1_minus_active_PSD_slash_PP1_sbo_18_sbc__slash_PP1_sbo_18_sbc__cplx [geometry_sbo_1_sbc_]: initial 0
- PP1_PSD_slash_PP1_minus_active_PSD_slash_PP1_sbo_19_sbc__slash_PP1_sbo_19_sbc__cplx [geometry_sbo_1_sbc_]: initial 0
- PP1_PSD_slash_PP1_minus_active_PSD_slash_PP1_sbo_20_sbc__slash_PP1_sbo_20_sbc__cplx [geometry_sbo_1_sbc_]: initial 0
- PP1_PSD_slash_PP1_minus_active_PSD_slash_PP1_sbo_21_sbc__slash_PP1_sbo_21_sbc__cplx [geometry_sbo_1_sbc_]: initial 0
- PP1_PSD_slash_PP1_minus_active_PSD_slash_PP1_sbo_22_sbc__slash_PP1_sbo_22_sbc__cplx [geometry_sbo_1_sbc_]: initial 0
- PP1_PSD_slash_PP1_minus_active_PSD_slash_PP1_sbo_23_sbc__slash_PP1_sbo_23_sbc__cplx [geometry_sbo_1_sbc_]: initial 0
- PP1_PSD_slash_PP1_minus_active_PSD_slash_PP1_sbo_24_sbc__slash_PP1_sbo_24_sbc__cplx [geometry_sbo_1_sbc_]: initial 0
- PP1_PSD_slash_PP1_minus_active_PSD_slash_PP1_sbo_25_sbc__slash_PP1_sbo_25_sbc__cplx [geometry_sbo_1_sbc_]: initial 0
- PP1_PSD_slash_PP1_minus_active_PSD_slash_PP1_sbo_26_sbc__slash_PP1_sbo_26_sbc__cplx [geometry_sbo_1_sbc_]: initial 0
- PP1_PSD_slash_PP1_minus_active_PSD_slash_PP1_sbo_27_sbc__slash_PP1_sbo_27_sbc__cplx [geometry_sbo_1_sbc_]: initial 0
- PP1_PSD_slash_PP1_minus_active_PSD_slash_PP1_sbo_28_sbc__slash_PP1_sbo_28_sbc__cplx [geometry_sbo_1_sbc_]: initial 0
- PP1_PSD_slash_PP1_minus_active_PSD_slash_PP1_sbo_29_sbc__slash_PP1_sbo_29_sbc__cplx [geometry_sbo_1_sbc_]: initial 0
- PP1_PSD_slash_PP1_minus_active_PSD_slash_PP1_sbo_30_sbc__slash_PP1_sbo_30_sbc__cplx [geometry_sbo_1_sbc_]: initial 0
- PP1_PSD_slash_PP1_minus_active_PSD_slash_PP1_sbo_31_sbc__slash_PP1_sbo_31_sbc__cplx [geometry_sbo_1_sbc_]: initial 0
- PP1_PSD_slash_PP1_minus_active_PSD_slash_Deph_minus_thr305a_slash_Deph_minus_thr305a_cplx [geometry_sbo_1_sbc_]: initial 0
- PKC_minus_active [geometry]: initial 0.1
- PKC_minus_active_slash_PKC_minus_phosph_minus_neurogranin_slash_PKC_minus_phosph_minus_neurogranin_cplx [geometry]: initial 0.00538593
- PKC_minus_active_slash_PKC_minus_phosph_minus_ng_minus_CaM_slash_PKC_minus_phosph_minus_ng_minus_CaM_cplx [geometry]: initial 0
- PKC_minus_active_slash_phosph_minus_AC2_slash_phosph_minus_AC2_cplx [geometry]: initial 4.00704e-05
- PKC_minus_active_slash_PKC_minus_phosph_minus_neurogranin_PSD_slash_PKC_minus_phosph_minus_neurogranin_PSD_cplx [geometry]: initial 0
- PKC_minus_active_slash_PKC_minus_phosph_minus_ng_minus_CaM_PSD_slash_PKC_minus_phosph_minus_ng_minus_CaM_PSD_cplx [geometry]: initial 0
- AMPAR_slash_GluR23_I [geometry]: initial 0.0925926
- AMPAR_slash_A_B [geometry]: initial 0
- AMPAR_slash_A831_star__B [geometry]: initial 0
- AMPAR_slash_A845_star__B [geometry]: initial 0
- AMPAR_slash_A831_star_845_star__B [geometry]: initial 0
- AMPAR_slash_A_B845_star_ [geometry]: initial 0
- AMPAR_slash_A845_star__B845_star_ [geometry]: initial 0
- AMPAR_slash_A831_star_845_star__B845_star_ [geometry]: initial 0
- AMPAR_slash_A845_star__B831_star_845_star_ [geometry]: initial 0
- AMPAR_slash_A835_star_845_star__B835_star_845_star_ [geometry]: initial 0
- AMPAR_slash_A_B831_star_845_star_ [geometry]: initial 0
- AMPAR_slash_A831_star__B831_star_845_star_ [geometry]: initial 0
- AMPAR_slash_A_B831_star_ [geometry]: initial 0
- AMPAR_slash_A845_star__B831_star_ [geometry]: initial 0
- AMPAR_slash_A831_star__B831_star_ [geometry]: initial 0
- AMPAR_slash_A831_star_845_star__B831_star_ [geometry]: initial 0
- AMPAR_slash_A831_star__B845_star_ [geometry]: initial 0
- AMPAR_memb_slash_A_B [geometry_sbo_1_sbc_]: initial 0
- AMPAR_memb_slash_A831_star__B [geometry_sbo_1_sbc_]: initial 0
- AMPAR_memb_slash_A_B831_star_ [geometry_sbo_1_sbc_]: initial 0
- AMPAR_memb_slash_A831_star__B831_star_ [geometry_sbo_1_sbc_]: initial 0
- AMPAR_memb_slash_A845_star__B [geometry_sbo_1_sbc_]: initial 0
- AMPAR_memb_slash_A831_star_845_star__B [geometry_sbo_1_sbc_]: initial 0
- AMPAR_memb_slash_A831_star_845_star__B831_star_ [geometry_sbo_1_sbc_]: initial 0
- AMPAR_memb_slash_A_B845_star_ [geometry_sbo_1_sbc_]: initial 0
- AMPAR_memb_slash_A845_star__B831_star_ [geometry_sbo_1_sbc_]: initial 0
- AMPAR_memb_slash_A845_star__B845_star_ [geometry_sbo_1_sbc_]: initial 0
- AMPAR_memb_slash_A831_star__B845_star_ [geometry_sbo_1_sbc_]: initial 0
- AMPAR_memb_slash_A_B831_star_845_star_ [geometry_sbo_1_sbc_]: initial 0
- AMPAR_memb_slash_A831_star__B831_star_845_star_ [geometry_sbo_1_sbc_]: initial 0
- AMPAR_memb_slash_A831_star_845_star__B845_star_ [geometry_sbo_1_sbc_]: initial 0
- AMPAR_memb_slash_A845_star__B831_star_845_star_ [geometry_sbo_1_sbc_]: initial 0
- AMPAR_memb_slash_A835_star_845_star__B835_star_845_star_ [geometry_sbo_1_sbc_]: initial 0
- AMPAR_memb_slash_GluR23_M [geometry_sbo_1_sbc_]: initial 3.5
- AMPAR_memb_slash_Anchor [geometry_sbo_1_sbc_]: initial 27.3333
- CaMKII_slash_basal_CaMKII_cyt [geometry]: initial 2; fixed
- CaMKII_slash_basal_CaMKII_PSD_control [geometry_sbo_1_sbc_]: initial 2; fixed
- AC_slash_ATP [geometry]: initial 2000; fixed. ATP is present in all cells between 2 and 10 mM. See Lehninger
- AMPAR_slash_AMPAR_deg [geometry]: initial 0; fixed
- AMPAR_slash_AMPAR_bulk [geometry_sbo_2_sbc_]: initial 0.011111; fixed
- PKC_minus_control [geometry]: initial 0.1; fixed
- Ca_control_cyt [geometry]: initial 0.08; fixed
- Ca_control_PSD [geometry_sbo_1_sbc_]: initial 0.08; fixed
- CaMKII_slash_tot_CaM_CaMKII [geometry]: initial 0; fixed
- CaMKII_slash_tot_autonomous_CaMKII [geometry]: initial 2; fixed
- CaMKII_slash_tot_CaMKII_cyt [geometry]: initial 22
- CaMKII_slash_act_CaMKII_cyt [geometry]: initial 2
- CaMKII_slash_tot_minus_auto_minus_PSD [geometry_sbo_1_sbc_]: initial 2; fixed
- CaMKII_slash_tot_CaMKII_PSD [geometry_sbo_1_sbc_]: initial 2
- CaMKII_slash_actCaMKII_minus_PSD [geometry_sbo_1_sbc_]: initial 2; fixed
- CaMKII_slash_tot_minus_CaM_minus_CaMKII_minus_PSD [geometry_sbo_1_sbc_]: initial 0; fixed
- CaMKII_slash_286P_minus_PSD [geometry_sbo_1_sbc_]: initial 0
- AMPAR_slash_I_845 [geometry]: initial 0
- AMPAR_slash_I_845_minus_P [geometry]: initial 0
- AMPAR_slash_I_845_PP [geometry]: initial 0
- AMPAR_slash_tot_I_GluR12 [geometry]: initial 0
- AMPAR_slash_total_Int [geometry]: initial 0
- AMPAR_memb_slash_Ser845_minus_PP [geometry_sbo_1_sbc_]: initial 0
- AMPAR_memb_slash_Ser845_minus_P [geometry_sbo_1_sbc_]: initial 0
- AMPAR_memb_slash_Ser845 [geometry_sbo_1_sbc_]: initial 0
- AMPAR_memb_slash_tot_mem_GluR12 [geometry_sbo_1_sbc_]: initial 0
- AMPAR_memb_slash_total_mem [geometry_sbo_1_sbc_]: initial 0
- AMPAR_memb_slash_Ser831 [geometry_sbo_1_sbc_]: initial 0
- AMPAR_memb_slash_Ser831_minus_P [geometry_sbo_1_sbc_]: initial 0
- AMPAR_memb_slash_Ser831_minus_PP [geometry_sbo_1_sbc_]: initial 0

Reactions
1. CaMKII_slash_CaMKII_minus_bind_minus_CaM: CaM_slash_CaM_minus_Ca4 [geometry] + CaMKII_slash_CaMKII [geometry] <=> CaMKII_slash_CaMKII_minus_CaM [geometry]
   rate = kf * CaM_slash_CaM_minus_Ca4 * CaMKII_slash_CaMKII - kb * CaMKII_slash_CaMKII_minus_CaM
   with kf = 4.49997e-15 litre^2 10^-6 mole^-1 second^-1, kb = 4.5e-16 litre second^-1
   This is tricky. There is some cooperativity here arising from interactions between the subunits of the CAMKII holoenzyme. However, the stoichiometry is 1. Kb/Kf = 6e4 #/cell. Rate is fast (see Hanson et al Neuron 12 943-956 1994) so lets say kb = 10. This gives kf = 1.6667e-4 H&S AnnRev Biochem 92 give tau for dissoc as 0.2 sec at low Ca, 0.4 at high. Low Ca = 100 nM = physiol.
2. CaMKII_slash_CaMK_minus_thr286_minus_bind_minus_CaM: CaMKII_slash_CaMKII_minus_thr286 [geometry] + CaM_slash_CaM_minus_Ca4 [geometry] <=> CaMKII_slash_CaMKII_minus_thr286_star__minus_CaM [geometry]
   rate = kf * CaMKII_slash_CaMKII_minus_thr286 * CaM_slash_CaM_minus_Ca4 - kb * CaMKII_slash_CaMKII_minus_thr286_star__minus_CaM
   with kf = 9.00169e-14 litre^2 10^-6 mole^-1 second^-1, kb = 9e-18 litre second^-1
   Affinity is up 1000X. Time to release is about 20 sec, so the kb is OK at 0.1 This makes Kf around 1.6666e-3
3. CaMKII_slash_back_2: CaMKII_slash_CaMKII_minus_thr305_minus_PSD [geometry_sbo_1_sbc_] <=> CaMKII_slash_CaMK_minus_thr305 [geometry] + CaMKII_slash_NMDAR [geometry_sbo_1_sbc_]
   rate = kf * CaMKII_slash_CaMKII_minus_thr305_minus_PSD - kb * CaMKII_slash_CaMK_minus_thr305 * CaMKII_slash_NMDAR
   with kf = 3e-18 litre second^-1, kb = 5.4e-21 litre^2 10^-6 mole^-1 second^-1
   Same as for back_1
4. CaMKII_slash_back_1: CaMKII_slash_CaMKII_minus_PSD [geometry_sbo_1_sbc_] <=> CaMKII_slash_CaMKII [geometry] + CaMKII_slash_NMDAR [geometry_sbo_1_sbc_]
   rate = kf * CaMKII_slash_CaMKII_minus_PSD - kb * CaMKII_slash_CaMKII * CaMKII_slash_NMDAR
   with kf = 3e-18 litre second^-1, kb = 5.4e-21 litre^2 10^-6 mole^-1 second^-1
   Rates set by the translocation experiments of Shen and Meyer, Science 1999.
5. CaMKII_slash_transloc_1: CaMKII_slash_CaMKII_minus_CaM [geometry] + CaMKII_slash_NMDAR [geometry_sbo_1_sbc_] <=> CaMKII_slash_CaMKII_minus_CaM_minus_PSD [geometry_sbo_1_sbc_]
   rate = kf * CaMKII_slash_CaMKII_minus_CaM * CaMKII_slash_NMDAR - kb * CaMKII_slash_CaMKII_minus_CaM_minus_PSD
   with kf = 1.08e-20 litre^2 10^-6 mole^-1 second^-1, kb = 0 litre second^-1
   Rates to match curve in fig2 from Shen and Meyer, Science 284:162-166(1999), calculated for 6:1 alpha:beta CaMKII heterodimers
6. CaMKII_slash_transloc_2: CaMKII_slash_CaMKII_minus_thr286_star__minus_CaM [geometry] + CaMKII_slash_NMDAR [geometry_sbo_1_sbc_] <=> CaMKII_slash_CaMKII_minus_thr286_minus_CaM_minus_PSD [geometry_sbo_1_sbc_]
   rate = kf * CaMKII_slash_CaMKII_minus_thr286_star__minus_CaM * CaMKII_slash_NMDAR - kb * CaMKII_slash_CaMKII_minus_thr286_minus_CaM_minus_PSD
   with kf = 1.08e-20 litre^2 10^-6 mole^-1 second^-1, kb = 0 litre second^-1
   Same as for transloc_1
7. CaMKII_slash_Stoch_Basal_CaMKII_PSD: CaMKII_slash_basal_CaMKII_PSD_control [geometry_sbo_1_sbc_] <=> CaMKII_slash_basal_CaMKII_PSD [geometry_sbo_1_sbc_]
   rate = kf * CaMKII_slash_basal_CaMKII_PSD_control - kb * CaMKII_slash_basal_CaMKII_PSD
   with kf = 1e-17 litre second^-1, kb = 1e-17 litre second^-1
8. CaMKII_slash_CaMKII_minus_diss_minus_CaM: CaMKII_slash_CaMKII_minus_CaM_minus_PSD [geometry_sbo_1_sbc_] <=> CaM_slash_CaM_minus_Ca4_minus_PSD [geometry_sbo_1_sbc_] + CaMKII_slash_CaMKII_minus_PSD [geometry_sbo_1_sbc_]
   rate = kf * CaMKII_slash_CaMKII_minus_CaM_minus_PSD - kb * CaM_slash_CaM_minus_Ca4_minus_PSD * CaMKII_slash_CaMKII_minus_PSD
   with kf = 5e-17 litre second^-1, kb = 0 litre^2 10^-6 mole^-1 second^-1